Selenocysteinyl-tRNA(Sec) biosynthesis in Mycobacterium sp. (strain JLS)

Class: Aminoacyl-tRNA biosynthesis

Sub-pathway: L-seryl-tRNA(Sec) from L-serine and tRNA(Sec)
Step 1 of 1: Serine--tRNA ligase, gene serS (Mjls_5410), UniProt A3Q7P6, EC 6.1.1.11
  tRNA(Ser) + L-serine + ATP = L-seryl-tRNA(Ser) + AMP + diphosphate + H(+) [RHEA:12292]
  tRNA(Sec) + L-serine + ATP = L-seryl-tRNA(Sec) + AMP + diphosphate + H(+) [RHEA:42580]
  Location: Cytoplasm
  Evidence for the pathway: by sequence model
